Curated chemical-gene interactions, Comparative Toxicogenomics Database
Organism: Danio rerio

Interactions in context:
- [Caffeine co-treated with carbendazim co-treated with the compound co-treated with Diuron co-treated with Malathion co-treated with Estradiol Congeners co-treated with bisphenol A co-treated with fipronil co-treated with Triclosan] results in decreased expression of CAT mRNA (PMID 29960196)
- [Caffeine co-treated with imidacloprid co-treated with the compound co-treated with hexazinone co-treated with tebuthiuron co-treated with Atrazine co-treated with Diuron co-treated with Estriol co-treated with bisphenol A] results in increased expression of CAT mRNA (PMID 29960196)
- [Caffeine co-treated with imidacloprid co-treated with the compound co-treated with tebuthiuron co-treated with Diuron co-treated with bisphenol A] results in decreased expression of CAT mRNA (PMID 29960196)
- [Caffeine co-treated with carbendazim co-treated with the compound co-treated with Diuron co-treated with Malathion co-treated with Estradiol Congeners co-treated with bisphenol A co-treated with fipronil co-treated with Triclosan] results in increased expression of CYP19A1B mRNA (PMID 29960196)
- [Caffeine co-treated with imidacloprid co-treated with the compound co-treated with hexazinone co-treated with tebuthiuron co-treated with Atrazine co-treated with Diuron co-treated with Estriol co-treated with bisphenol A] results in increased expression of CYP19A1B mRNA (PMID 29960196)
- [Caffeine co-treated with imidacloprid co-treated with the compound co-treated with tebuthiuron co-treated with Diuron co-treated with bisphenol A] results in increased expression of CYP19A1B mRNA (PMID 29960196)
- [Caffeine co-treated with carbendazim co-treated with the compound co-treated with Diuron co-treated with Malathion co-treated with Estradiol Congeners co-treated with bisphenol A co-treated with fipronil co-treated with Triclosan] results in increased expression of CYP1A mRNA (PMID 29960196)
- [Caffeine co-treated with imidacloprid co-treated with the compound co-treated with hexazinone co-treated with tebuthiuron co-treated with Atrazine co-treated with Diuron co-treated with Estriol co-treated with bisphenol A] results in increased expression of CYP1A mRNA (PMID 29960196)
- [Caffeine co-treated with imidacloprid co-treated with the compound co-treated with tebuthiuron co-treated with Diuron co-treated with bisphenol A] results in increased expression of CYP1A mRNA (PMID 29960196)

Compound: 2-hydroxyatrazine (MeSH C027881)
